The Phosphatidate Cytidylyltransferase (PCT) Family (TC 9.B.273)

Transporter Classification Database family. Class 9: Incompletely Characterized Transport Systems; subclass 9.B: Putative transport proteins.

The Phosphatidate Cytidylyltransferase (PCT) Family

Phosphatidate cytidylyltransferases, or diacyl glyceride syntehtases, catalyze the reaction of CTP and phosphatidate to form diphosphate and CDP-diacylglycerol, a central liponucleotide for phospholipid biosynthesis. These proteins are of about 270 aas in length and have about 8 TMSs.